Reaction: NADH + H(+) + (11R)-dihydroartemisinic aldehyde = (5S,9S,10S)-drim-7-en-11-ol + NAD(+)
Mass and charge balanced.

The same reaction in each source database:
- ModelSEED: NAD + Drimenol = NADH + H+ + (11R)-dihydroartemisinic aldehyde

Names: alcohol dehydrogenase [NAD(P)+]; ALCOHOL-DEHYDROGENASE-NADP+-RXN.c.metaexp.CPD-12875_CPD-7558_NAD_NADH; alcohol dehydrogenase [NAD(P)]; alcohol:NAD(P)+ oxidoreductase; aldehyde reductase (NADPH/NADH); retinal reductase; alcohol dehydrogenase [NAD(P)(+)]
EC numbers: 1.1.1.71 (alcohol dehydrogenase [NAD(P)(+)])
Source identifiers: ModelSEED rxn35925
MetaNetX MNXR181261
